Pathway figure: Host and microbial pathways of tryptophan metabolism
Paper: Dietary Tryptophan Enhances Aryl Hydrocarbon Receptor Activation and Reduces Colitis Through Microbial Metabolism. Liam E. Rondeau, et al. Cell Mol Gastroenterol Hepatol. 2026;20(9). PMC13320343, F6
Automatic matches of the figure's words to Homo sapiens gene names (unchecked): KMO, KYNU, AANAT, TRD, AHR
Automatic matches of the figure's words to Mus musculus gene names (unchecked): oh, Kmo, Kynu, Aanat, Ahr

Caption: Host and microbial pathways of tryptophan metabolism. Tryptophan is metabolized along 3 major pathways: the serotonin pathway (host), the KYN pathway (host), and the indole/AhR pathway (microbial). Black arrows indicate host-derived reactions, pink arrows indicate microbial pathways, and AhR ligands are indicated by green text. 3-HAA, 3-hydroxyanthranilic acid; 3H-KYN, 3-hydroxykynurenine; 5-HIAA, 5-hydroxyindoleacetic acid; 5-HTTP, 5-hydroxytryptophan; AAAD, aromatic amino acid decarboxylase; AANAT, arylalkylamine N-acetyltransferase; acdA, acyl-CoA dehydrogenase; ArAT, aromatic amino acid aminotransferase; fldBC, phenyllactate dehydratase; fldH, pehnyllactate dehydrogenase; I3AA, indole-3-acetic acid (indoleacetate); I3PA, indole-3-propionic acid (indolepropionate); IAld, indole-3-aldehyde; IDO, indoleamine 2,3-dioxygenase; ILA, indole-3-lactic acid (indolelactate); IPYA, indole-3-pyruvate; KAT, kynurenine amino transferase or aminoadipate aminotransferase; KMO, kynurenine 3-monooxygenase; KYNA, kynurenic acid; KYNU, kynureninase; MAO, monoamine oxidase; TDO, tryptophan 2,3-dioxygenase; TMO, tryptophan 2-monooxygenase; TNA, tryptophanase; TPH, tryptophan hydroxylase; TrD, tryptophan decarboxylase; XANA, xanthurenic acid. Adapted from Agus, Planchais, and Sokol, Cell Host & Microbe, 2018
